Relations of Homo sapiens TM9SF3 in Comparative Toxicogenomics Database, through Pathway Commons
This database curates links between chemicals and genes. Its gene-to-gene pairs are inferred by rule, often only because both genes are linked to the same chemical, so the cited papers may not show a direct effect.

TM9SF3 has its expression controlled by INS [PMID 28628672]; NOG [PMID 27188386].
TM9SF3 has its state changed by ABCB1 [PMID 25728017, 28903495]; ALAD [PMID 16341691, 19515364, 20510440, 28903495, 30025905, 30081045]; ALDH2 [PMID 28212632, 28903495]; BACH1 [PMID 28903495, 36096218]; GCLM [PMID 25728017, 28903495]; GSTT1 [PMID 25728017, 28903495]; HECTD4 [PMID 28212632, 28903495]; MT2A [PMID 22005883, 28903495]; MYL2 [PMID 28212632, 28903495]; SLC11A2 [PMID 25483413, 28903495]; SLC4A7 [PMID 17687451, 28903495]; STIM1 [PMID 24953315, 28903495]; TRPC1 [PMID 24953315, 28903495]; VDR [PMID 19515364, 20692022, 23433214, 28903495].
TM9SF3 is affected by (-)-demecolcine [PMID 23649840]; 2-methylcholine [PMID 21179406]; 3-isobutyl-1-methyl-7H-xanthine [PMID 28628672]; Bisphenol B [PMID 34186270]; CGP 52608 [PMID 28238834]; Copper [PMID 20971185]; Resveratrol [PMID 23557933]; aflatoxin B1 [PMID 27153756]; aflatoxin M1 [PMID 30928695]; antimycin A [PMID 33512557]; aristolochic acid A [PMID 33212167]; benzo[a]pyrene diol epoxide I [PMID 26238291]; bisphenol A [PMID 34186270]; bisphenol F [PMID 28628672]; cadmium atom [PMID 35301059]; cyclosporin A [PMID 25562108]; deguelin [PMID 33512557]; deoxynivalenol [PMID 31863870]; dexamethasone [PMID 28628672]; dicrotophos [PMID 28302478]; dorsomorphin [PMID 27188386]; ethyl methanesulfonate [PMID 23649840]; fenpyroximate [PMID 33512557]; formaldehyde [PMID 23649840]; indometacin [PMID 28628672].
TM9SF3 is affected by ivermectin [PMID 32959892]; lead(0) [PMID 28903495]; methyl methanesulfonate [PMID 23649840]; methylmercury chloride [PMID 28001369]; paracetamol [PMID 21420995, 26497421]; picoxystrobin [PMID 33512557]; pyrimidifen [PMID 33512557]; ribonucleotide; rotenone [PMID 33512557]; tebufenpyrad [PMID 33512557]; tert-butyl hydroperoxide [PMID 15336504]; valproic acid [PMID 23179753, 24383497, 26272509, 27188386, 29154799].
TM9SF3 is in a complex with RORA.